Relations of Homo sapiens FAAH in Comparative Toxicogenomics Database, through Pathway Commons

FAAH controls consumption of endocannabinoid [PMID 30102254].
FAAH is affected by 4-phenylbutyric acid [PMID 14583596]; Arsenic [PMID 25304211]; Benzyl parahydroxybenzoate [PMID 27659731]; Butylparaben [PMID 27659731]; Delta(9)-tetrahydrocannabinol [PMID 30659320, 32833042]; Heptyl p-hydroxybenzoate [PMID 27659731]; Selenium [PMID 19244175]; acrylamide [PMID 32763439]; atrazine [PMID 22378314]; benzo[a]pyrene [PMID 22316170, 27901495, 32234424]; bisphenol A [PMID 27014939, 29627605]; cannabidiol [PMID 33817834]; paracetamol [PMID 22230336]; progesterone [PMID 16154199]; propylparaben [PMID 27659731]; sunitinib [PMID 31533062]; valproic acid [PMID 29154799].